L-alanine degradation via dehydrogenase pathway in Bacillus subtilis (strain 168)

Class: Amino-acid degradation

Sub-pathway: NH(3) and pyruvate from L-alanine
Step 1 of 1: Alanine dehydrogenase, gene ald (BSU31930), UniProt Q08352, EC 1.4.1.1
  L-alanine + NAD(+) + H2O <=> pyruvate + NH4(+) + NADH + H(+) [RHEA:18405] PMID:6794611, PMID:6794612
  Location: Cytoplasm
